MNXR171831: cysteinylglycine-S-conjugate dipeptidase

Reaction: glycine + S-benzyl-L-cysteine = S-benzyl-L-cysteinylglycine + H2O
Mass and charge balanced.
Compounds:
- glycine (MNXM29; chebi:57305), C2H5NO2, charge 0, SMILES [NH3+]CC(=O)[O-]
- S-benzyl-L-cysteine (MNXM81278; chebi:145803), C10H13NO2S, charge 0, SMILES [NH3+][C@@H](CSCC1=CC=CC=C1)C(=O)[O-]
- S-benzyl-L-cysteinylglycine (MNXM748124; chebi:145802), C12H16N2O3S, charge 0, SMILES [NH3+][C@@H](CSCC1=CC=CC=C1)C(=O)NCC(=O)[O-]
- H2O (WATER; mnx:WATER), H2O, charge 0, SMILES [H]O[H]
EC numbers: 3.4.13.23 (cysteinylglycine-S-conjugate dipeptidase)

The same reaction in each source database:
- MetaCyc RXN-19568: S-benzyl-L-cysteinylglycine + H2O => S-benzyl-L-cysteine + glycine
- Rhea 62568: S-benzyl-L-cysteinylglycine + H2O = S-benzyl-L-cysteine + glycine
- ModelSEED rxn46551: H2O + S-benzyl-L-cysteinylglycine = Glycine + S-benzyl-L-cysteine
